# TPP - Various betaproteobacteria

Organism: Various betaproteobacteria
Source: RegPrecise 3
Regulator type: RNA regulatory element
Genomes: Thiobacillus denitrificans (1 genes); Azoarcus sp. EbN1 (2 genes); Neisseria meningitidis MC58 (4 genes); Dechloromonas aromatica RCB (1 genes); Thauera sp. MZ1T (2 genes); Nitrosomonas europaea ATCC 19718 (1 genes); Chromobacterium violaceum ATCC 12472 (5 genes); Methylobacillus flagellatus KT (3 genes); Nitrosospira multiformis ATCC 25196 (1 genes); Methylophilales bacterium HTCC2181 (1 genes); Laribacter hongkongensis HLHK9 (4 genes); Methylotenera mobilis JLW8 (1 genes)

Regulated gene orthologs, most conserved first:
- thiC (Thiamin biosynthesis protein ThiC): 12 of 12 genomes (Tbd_2694, ebA1712, NMB2040, Daro_3921, Tmz1t_3464, NE0038, CV0235, Mfla_2530, Nmul_A2285, MB2181_01330, LHK_02659, Mmol_0035)
- thiD (Phosphomethylpyrimidine kinase (EC 2.7.4.7)): 3 of 12 genomes (ebA1711, Tmz1t_3463, LHK_02660)
- thiE (Thiamin-phosphate pyrophosphorylase (EC 2.5.1.3)): 2 of 12 genomes (NMB2069, LHK_02661)
- cytX (Predicted hydroxymethylpyrimidine transporter CytX): 1 of 12 genomes (NMB2067)
- thiO (Glycine oxidase ThiO (EC 1.4.3.19)): 1 of 12 genomes (NMB2068)
- thiB (Thiamin ABC transporter, substrate-binding component): 1 of 12 genomes (CV3164)
- thiP (Thiamin ABC transporter, transmembrane component): 1 of 12 genomes (CV3162)
- thiQ (Thiamin ABC transporter, ATPase component): 1 of 12 genomes (CV3161)
- Mfla_1786 (predicted thaimine salvage transporter, Na+/solute symporter PutP family): 1 of 12 genomes (Mfla_1786)
- omp_thi (Predicted thiamin-specific outer membrane transporter, TonB-dependent): 1 of 12 genomes (Mfla_1993)
- thiM (Hydroxyethylthiazole kinase (EC 2.7.1.50)): 1 of 12 genomes (LHK_02662)

Biological process: Thiamine biosynthesis
Effector: Thiamine pyrophosphate
Regulator family: RF00059
